Equation: D-ribose 2,5-bisphosphate + H2O = D-ribose 5-phosphate + phosphate
Left side:
- D-ribose 2,5-bisphosphate [D-ribofuranose-2,5-bisphosphate(4−)]: CHEBI:78345; formula C5H8O11P2, charge -4; SMILES O=P([O-])([O-])OC[C@H]1OC(O)[C@H](OP(=O)([O-])[O-])[C@@H]1O
- H2O [water]: CHEBI:15377; formula H2O, charge 0; SMILES O
Right side:
- D-ribose 5-phosphate [D-ribofuranose 5-phosphate(2−)]: CHEBI:78346; formula C5H9O8P, charge -2; SMILES O=P([O-])([O-])OC[C@H]1OC(O)[C@H](O)[C@@H]1O
- phosphate [hydrogenphosphate]: CHEBI:43474; formula HO4P, charge -2; SMILES O=P([O-])([O-])O
Reaction SMILES (left to right): O=P([O-])([O-])OC[C@H]1OC(O)[C@H](OP(=O)([O-])[O-])[C@@H]1O.[H]O[H]>>O=P([O-])([O-])OC[C@H]1OC(O)[C@H](O)[C@@H]1O.O=P([O-])([O-])O
Status: approved, chemically balanced.

Enzymes curated in Swiss-Prot (1 proteins, 1 organisms):
- Eggerthella lenta (strain ATCC 25559 / DSM 2243 / CCUG 17323 / JCM 9979 / KCTC 3265 / NCTC 11813 / VPI 0255 / 1899 B) (Eubacterium lentum): phnPP (C8WJZ5; experimental; PMID:24147537)

Literature: PMID:24147537

Enzyme classification: EC 3.1.4.57, phosphoribosyl 1,2-cyclic phosphate 1,2-diphosphodiesterase
Gene Ontology function: GO:0102561 phosphoribosyl 1,2-cyclic phosphate 1,2-diphosphodiesterase activity
Cross-references: MetaCyc RXN-14996
Rhea entry RHEA:41616.
